Antimycin A
Bos taurus, Comparative Toxicogenomics Database, MeSH D000968

Antimycin A affects the expression of protein:
- HMOX1 (PMID 19131585)

Effects on cell and tissue processes:
- Antimycin A results in increased superoxide anion generation, in Aorta, Endothelial Cells, Cells, Cultured (PMID 20106845)
- Cyclosporine promotes the reaction [Antimycin A results in increased superoxide anion generation], in Aorta, Endothelial Cells, Cells, Cultured (PMID 20106845)
